MNXR157322: Fatty Acid Beta Oxidation (C10->Ohc10), Mitochondrial

Reaction: decanoyl-CoA (MNXM1092836) + FAD (MNXM1364149) + H2O (WATER) = (3S)-hydroxydecanoyl-CoA (MNXM1104681) + FADH2 (MNXM1105762) + 2 H(+) (MNXM1)
Mass and charge balanced.
Compounds:
- decanoyl-CoA (MNXM1092836; chebi:61430), C31H50N7O17P3S, charge -4, SMILES CCCCCCCCCC(=O)SCCNC(=O)CCNC(=O)[C@H](O)C(C)(C)COP(=O)([O-])OP(=O)([O-])OC[C@H]1O[C@@H](N2C=NC3=C2N=CN=C3N)[C@H](O)[C@@H]1OP(=O)([O-])[O-]
- FAD (MNXM1364149; chebi:57692), C27H33N9O15P2, charge 0, SMILES CC1=CC2=C(C=C1C)N(C[C@H](O)[C@H](O)[C@H](O)COP(=O)(O)OP(=O)(O)OC[C@H]1O[C@@H](N3C=NC4=C3N=CN=C4N)[C@H](O)[C@@H]1O)C1=NC(=O)NC(=O)C1=N2
- H2O (WATER; mnx:WATER), H2O, charge 0, SMILES [H]O[H]
- (3S)-hydroxydecanoyl-CoA (MNXM1104681; chebi:62616), C31H50N7O18P3S, charge -4, SMILES CCCCCCC[C@H](O)CC(=O)SCCNC(=O)CCNC(=O)[C@H](O)C(C)(C)COP(=O)([O-])OP(=O)([O-])OC[C@H]1O[C@@H](N2C=NC3=C2N=CN=C3N)[C@H](O)[C@@H]1OP(=O)([O-])[O-]
- FADH2 (MNXM1105762; chebi:58307), C27H33N9O15P2, charge -2, SMILES CC1=CC2=C(C=C1C)N(C[C@H](O)[C@H](O)[C@H](O)COP(=O)([O-])OP(=O)([O-])OC[C@H]1O[C@@H](N3C=NC4=C3N=CN=C4N)[C@H](O)[C@@H]1O)C1=C(N2)C(=O)NC(=O)N1
- H(+) (MNXM1; mnx:PROTON), H, charge 1, SMILES [H+]

The same reaction in each source database:
- BiGG FAOXC10C10OHm (Fatty Acid Beta Oxidation (C10->Ohc10), Mitochondrial): Flavin adenine dinucleotide reduced + (S)-3-Hydroxydecanoyl-CoA = Flavin adenine dinucleotide oxidized + H2O H2O + Decanoyl-CoA (n-C10:0CoA)
- VMH FAOXC10C10OHm: Water + Flavin adenine dinucleotide oxidized + Decanoyl-CoA (n-C10:0CoA) => Flavin adenine dinucleotide reduced + (S)-3-Hydroxydecanoyl-CoA
